Autophagy as a modulator of cell death machinery
Autophagy as a modulator of cell death machinery. Masayuki Noguchi, et al. Cell Death Dis. 2020 Jul;11(7):517. PMC7343815, F4

Generally, phagosomes become decorated with LC3 and are then trafficked to the lysosome for degradation (LC3-associated phagocytosis (LAP)). LAP uses a subset of the autophagy machinery distinct from canonical autophagy. As a result, dying cells are rapidly ingested and degraded and do not induce an autoimmune response. If components of the LAP pathway are lacking, dying cells are not degraded and, hence, the nuclear material escapes, which leads to autoimmune responses. Consequently, a lupus-like systemic inflammatory disease develops.

Automatic matches of the figure's words to Homo sapiens gene names (unchecked): ATG7, ATG5, LAP
